SAICAR (cpd02921) in ModelSEED biochemistry

formula C13H15N4O12P, charge -4, mass 451.0; SMILES Nc1c(C(=O)N[C@@H](CC(=O)[O-])C(=O)[O-])ncn1[C@@H]1O[C@H](COP(=O)([O-])[O-])[C@@H](O)[C@H]1O; InChIKey NAQGHJTUZRHGAC-ZZZDFHIKSA-J

Synonyms: (2S)-2-[5-amino-1-(5-O-phosphonato-beta-D-ribosyl)imidazole-4-carboxamido]succinate; (2S)-2-[5-amino-1-(5-phospho-beta-D-ribosyl)imidazole-4-carboxamido]succinate; (S)-2-[5-amino-1-(5-phospho-D-ribosyl)imidazole-4-carboxamido]succinate; (S)-2-[5-Amino-1-(5-phospho-D-ribosyl)imidazole-4- carboxamido]succinate; (S)-2-[5-Amino-1-(5-phospho-D-ribosyl)imidazole-4-carboxamido]succinate; 1-(5'-Phosphoribosyl)-4-(N-succinocarboxamide)-5-aminoimidazole; 1-(5'-Phosphoribosyl)-5-amino-4-(N-succinocarboxamide)-imidazole; 1-(5'-phosphoribosyl)-4-(N-succino-carboxamide)-5-aminoimidazole

KEGG C04823; MetaCyc P-RIBOSYL-4-SUCCCARB-AMINOIMIDAZOLE; ChEBI 58443; BiGG 25aics

Formed in:
- ATP + L-Aspartate + 5'-Phosphoribosyl-4-carboxy-5-aminoimidazole => ADP + Phosphate + 2 H+ + SAICAR (rxn03147, EC 6.3.2.6)
- ATP + 5'-Phosphoribosyl-4-carboxy-5-aminoimidazole + Aspartate => ADP + Phosphate + 2 H+ + SAICAR (rxn34058, EC 6.3.2.6)
Consumed in:
- SAICAR <=> Fumarate + AICAR (rxn03136, EC 4.3.2.2)